# NorR regulon

Organism: Vibrio salmonicida LFI1238
Source: RegPrecise 3
Regulator type: Transcription factor
Regulation mode: activator (repressor)
Size: 5 genes in 2 operons
Method: comparative genomics reconstruction; positions are relative to the first gene's start codon

Regulated operons:
- norV-norW-fpr-tehB. Sites: TAATGTCAATTTGACTATT at -167 (score 5.4); TACTGTCTTTTTGACAGAA at -147 (score 5.2); GAGTGTCAAATTGACATTT at -122 (score 5.6). Genes: norV (VSAL_I2199): Anaerobic nitric oxide reductase flavorubredoxin; norW (VSAL_I2200): Nitric oxide reductase FlRd-NAD(+) reductase (EC 1.18.1.-); fpr (VSAL_I2201): Ferredoxin--NADP(+) reductase (EC 1.18.1.2); tehB (VSAL_I2202): tellurite resistance protein B.
- norR1. Sites: AAATGTCAATTTGACACTC at -84 (score 5.6); TTCTGTCAAAAAGACAGTA at -59 (score 5.2); AATAGTCAAATTGACATTA at -39 (score 5.4). Genes: norR1 (VSAL_I2198): anaerobic nitric oxide reductase transcription regulator, Fis family.

Biological process: Nitrosative stress response
Effector: Nitric oxide
Regulator family: Fis
Regulator locus tag: VSAL_I2198
Regulog: NorR - Vibrionales
